Tbx6 (MGI:MGI:102539)
Organism: Mus musculus
Type: Gene Ontology causal activity model

Annotated activities:
- Tbx6 has RNA polymerase II cis-regulatory region sequence-specific DNA binding; input Dll1 [direct assay: PMID 15986483]
- Tbx6 acts causally upstream of or within negative regulation of neuron projection development [genetic interaction: PMID 23015435]
- Tbx6 acts causally upstream of or within mesoderm formation (results in formation of anatomical entity tail paraxial mesenchyme) [mutant phenotype: PMID 9490412]
- Tbx6 acts causally upstream of or within positive regulation of transcription by RNA polymerase II (input Msgn1) [direct assay: PMID 21750544]
- Tbx6 acts causally upstream of or within mesoderm formation (results in formation of anatomical entity trunk paraxial mesenchyme) [mutant phenotype: PMID 9490412]
- Tbx6 acts causally upstream of or within cell fate specification (results in specification of mesodermal cell) [mutant phenotype: PMID 9490412]
- Tbx6 acts causally upstream of or within signal transduction involved in regulation of gene expression [direct assay: PMID 18462699]
- Tbx6 acts causally upstream of or within somite rostral/caudal axis specification [direct assay: PMID 20346937]
- Tbx6 acts causally upstream of or within negative regulation of neuron maturation [genetic interaction: PMID 23015435]
Other statements:
- Tbx6 (located in nucleus (part of tail unsegmented mesenchyme; part of mesodermal cell)) [direct assay: PMID 15986483]